MetaCyc pathway: cytokinins degradation

5 reactions in ModelSEED biochemistry, ordered through shared intermediates.

1. rxn23963 | RXN-4621.c | Adenine + FADH2 + 3-Methylbut-2-enal => H2O + FAD + N6-Dimethylallyladenine | EC 1.5.99.-, 1.5.99.12
2. rxn23966 | RXN-4641.c | Adenosine + FADH2 + 3-Methylbut-2-enal => H2O + FAD + Isopentenyl adenosine | EC 1.5.99.12
3. rxn23967 | RXN-4661.c | Adenine + FADH2 + 3-methyl-4-trans-hydroxy-2-butenal => H2O + FAD + Zeatin | EC 1.5.99.12
4. rxn23970 | RXN-4662.c | Adenine + FADH2 + 3-methyl-4-cis-hydroxy-2-butenal => H2O + FAD + cis-Zeatin | EC 1.5.99.12
5. rxn23971 | RXN-4681.c | Adenosine + FADH2 + 3-methyl-4-trans-hydroxy-2-butenal => H2O + FAD + trans-Zeatin riboside | EC 1.5.99.12

Classes: Plant Hormone Degradation; Hormone Degradation; Metabolic Clusters; Degradation/Utilization/Assimilation